Organism: Homo sapiens
Source: CollecTRI
Content: signed transcription factor to target gene interactions collected from curated and text-mined resources

Activated targets (20):
- CAV1 (caveolin 1): ExTRI, NTNU curated; PMID 15138262, 17390339
- CCL7 (C-C motif chemokine ligand 7): CytReg; PMID 20799334
- CLDN5 (claudin 5): GEREDB (sign from the factor's usual mode); PMID 19571261
- CXCL12 (C-X-C motif chemokine ligand 12): CytReg, ExTRI, NTNU curated; PMID 19301256
- CXCL2 (C-X-C motif chemokine ligand 2): CytReg; PMID 24486067
- CXCL5 (C-X-C motif chemokine ligand 5): CytReg; PMID 20799334
- CXCR4 (C-X-C motif chemokine receptor 4): ExTRI, NTNU curated; PMID 21816850
- DHRS2 (dehydrogenase/reductase 2): GOA (sign from the factor's usual mode); PMID 19443906
- ICAM1 (intercellular adhesion molecule 1): ExTRI, GOA, NTNU curated, TRRUST; PMID 15857832, 9572487
- IFNG (interferon gamma): ExTRI, NTNU curated; PMID 10097133
- IL10 (interleukin 10): CytReg; PMID 28100679
- IL17A (interleukin 17A): CytReg; PMID 24486067
- IL21 (interleukin 21): CytReg; PMID 24486067
- LTF (lactotransferrin): ExTRI, NTNU curated (sign from the factor's usual mode); PMID 15525592
- MMP2 (matrix metallopeptidase 2): TRRUST (sign from the factor's usual mode); PMID 22968857
- MUC4 (mucin 4, cell surface associated): ExTRI, NTNU curated; PMID 12855694
- PARG (poly(ADP-ribose) glycohydrolase): ExTRI, NTNU curated; PMID 22915039
- PTGS2 (prostaglandin-endoperoxide synthase 2): ExTRI, NTNU curated; PMID 18492810
- SFTPC (surfactant protein C): ExTRI, NTNU curated; PMID 16613858
- WT1 (WT1 transcription factor): ExTRI, NTNU curated (sign from the factor's usual mode); PMID 21184241

Repressed targets (3):
- PSEN1 (presenilin 1): ExTRI, NTNU curated; PMID 17126306, 17489097
- IL17F (interleukin 17F): CytReg; PMID 24486067
- SHH (sonic hedgehog signaling molecule): ExTRI, NTNU curated; PMID 20826535

Transcription factor: ETV5 (ETS variant transcription factor 5)
